MNXR194023: reaction in the MetaNetX namespace

Reaction: PMF (MNXM01) [side 1] + alpha-D-Gal-(1->4)-alpha-Neu5Ac-(2->3)-beta-D-galactosyl-(1->3)-N-acetyl-alpha-D-galactosaminyl-PP-Und (MNXM1132561) [side 2] = PMF (MNXM01) [side 2] + alpha-D-Gal-(1->4)-alpha-Neu5Ac-(2->3)-beta-D-galactosyl-(1->3)-N-acetyl-alpha-D-galactosaminyl-PP-Und (MNXM1132561) [side 1]
Mass and charge balanced. Transport between compartments.
Compounds:
- PMF (MNXM01; mnx:PMF), H, charge 1, SMILES [H+]
- alpha-D-Gal-(1->4)-alpha-Neu5Ac-(2->3)-beta-D-galactosyl-(1->3)-N-acetyl-alpha-D-galactosaminyl-PP-Und (MNXM1132561; metacycM:CPD-23826), C86H139N2O30P2, charge -3, SMILES CC(=O)N[C@H]1[C@@H](OP(=O)([O-])OP(=O)([O-])OC/C=C(/C)CC/C=C(/C)CC/C=C(/C)CC/C=C(/C)CC/C=C(/C)CC/C=C(/C)CC/C=C(/C)CC/C=C(/C)CC/C=C(\C)CC/C=C(\C)CCC=C(C)C)O[C@H](CO)[C@H](O)[C@@H]1O[C@@H]1O[C@H](CO)[C@H](O)[C@H](O[C@]2(C(=O)[O-])C[C@H](O[C@H]3O[C@H](CO)[C@H](O)[C@H](O)[C@H]3O)[C@@H](NC(C)=O)[C@H]([C@H](O)[C@H](O)CO)O2)[C@H]1O
EC numbers: 7.5.99.a

The same reaction in each source database:
- MetaCyc TRANS-RXN-443: alpha-D-Gal-(1->4)-alpha-Neu5Ac-(2->3)-beta-D-galactosyl-(1->3)-N-acetyl-alpha-D-galactosaminyl-PP-Und [inside] + H+ [outside] => alpha-D-Gal-(1->4)-alpha-Neu5Ac-(2->3)-beta-D-galactosyl-(1->3)-N-acetyl-alpha-D-galactosaminyl-PP-Und [outside] + H+ [inside]
